CAPRIN2
Organism: Homo sapiens

Complexes listed under this subunit:
CAPRIN2 x6 [PDB; PDB:4oul, PDB:5j97, PDB:8k9c]